MNXR200881: reaction in the MetaNetX namespace

Reaction: (1R,3R,6S,7E,10S,12R)-17-methoxy-3,10,12-trimethyl-16-oxatricyclo[12.2.1.0(1,6)]heptadeca-4,7,14(17)-triene-9,13,15-trione = (2R,4S,6E,8E,10E)-1-(4-methoxy-5-methylidene-2-oxo-2,5-dihydrofuran-3-yl)-2,4-dimethyldodeca-6,8,10-triene-1,5-dione
Mass and charge balanced.

The same reaction in each source database:
- Rhea 67280: (2R,4S,6E,8E,10E)-1-(4-methoxy-5-methylidene-2-oxo-2,5-dihydrofuran-3-yl)-2,4-dimethyldodeca-6,8,10-triene-1,5-dione = (1R,3R,6S,7E,10S,12R)-17-methoxy-3,10,12-trimethyl-16-oxatricyclo[12.2.1.0(1,6)]heptadeca-4,7,14(17)-triene-9,13,15-trione
